Salicylates
Paracyclopina nana, Comparative Toxicogenomics Database, MeSH D012459

Effects on cell and tissue processes:
- Salicylates inhibits the reaction [2,2',4,4'-tetrabromodiphenyl ether results in increased lipid droplet formation], in Body Regions (PMID 27825063)
